pRB*/E2F1/DP1*/SWI/SNF/HDAC1 (DP1*:E2F1:HDAC1:SWI/SNF:pRB*__pho)
Signalling relations curated in SPIKE. Organism: Homo sapiens.
Generated from Curie s696. Matched to complex s700 DP1*:E2F1:HDAC1:SWI/SNF:pRB*

Complex with members: SWI/SNF, HDAC1, E2F1, TFDP1, RB1
Upstream: cyclin C*/CDK3 activates (+) pRB*/E2F1/DP1*/SWI/SNF/HDAC1. Induce the G0 to G1 transition: phosphorylated pocket proteins stop repressing ribosomal RNA and tRNA gene expression.PMID: 15838516 Generated from Curie catalysis re121_c_s714 and reaction () [Calzone 2008, PMID 18319725] [Cobrinik 2005, PMID 15838516]